rpl35 (ZFIN:ZDB-GENE-020419-2)
GO-CAM causal activity model. Organism: Danio rerio.

Annotated activities:
- rpl35 acts causally upstream of or within chordate embryonic development [PMID 17183665]
- rpl35 acts causally upstream of or within regulation of cell cycle [PMID 29805750]
- rpl35 acts causally upstream of or within erythrocyte differentiation [PMID 24417973]